# C1b-C1c:*-O1a:C1c+C8y-C4a+C8y; C1c-C4a:C6a+N1a+*-*+*+O4a:C1b-C1c
KEGG reaction class RC00357 (atom-type changes at the reaction centre, the different atoms and the matched atoms)

Substrate-product pairs
- L-Tryptophan / (Indol-3-yl)glycolaldehyde

Reactions
- L-Tryptophan + Oxygen <=> (Indol-3-yl)glycolaldehyde + Ammonia + CO2 (R00681)

Pathways
- Tryptophan metabolism (rn00380)
- Metabolic pathways (rn01100)
